A KEGG ortholog group

Reactions catalysed:
- 2 2-Acetylphloroglucinol <=> 2,4-Diacetylphloroglucinol + Phloroglucinol (R12087)

Functional classification:
- KEGG Orthology (KO) > Not Included in Pathway or Brite > Unclassified: metabolism > Enzymes with EC numbers
- Enzymes > 2. Transferases > 2.3  Acyltransferases > 2.3.1  Transferring groups other than aminoacyl groups > 2.3.1.272  this ortholog

This ortholog is 2-acetylphloroglucinol acetyltransferase.
KEGG ortholog K22839
Symbol: phlC
EC: 2.3.1.272

Cross-references:
- COG: COG0183

References:
- Hayashi A et al. Molecular and catalytic properties of monoacetylphloroglucinol acetyltransferase from Pseudomonas sp. YGJ3. Biosci Biotechnol Biochem 76:559-66 (2012) doi:10.1271/bbb.110860
